CENPA (centromere protein A)
Signalling relations curated in SPIKE. Organism: Homo sapiens.

- Member of: centromere-kinetochore (complex)
- Upstream: AURKA activates (+) CENPA by phosphorylation [Kunitoku 2003, PMID 14667408]
- Upstream: AURKB activates (+) CENPA by phosphorylation [Zeitlin 2001, PMID 11756469]
- Upstream: FOXM1 activates (+) CENPA by transcription regulation [Wang 2005, PMID 16314512] [Wonsey 2005, PMID 15958562]
- Interacts with: ABL1 [PMID 17474147]; FYN [PMID 17474147]